RPLP0: pathway-derived functional interactions
Reactome functional interaction network. Organism: Homo sapiens.

- RPLP0 acts on [catalysis, same complex, shared input] EEF1A1.
- RPLP0 acts on [catalysis] EIF2S1, EIF2S2, EIF2S3.
- RPLP0 acts on and is acted on by [catalysis, same complex, shared input] FAU, RPL10, RPL10A, RPL11, RPL12, RPL13, RPL13A, RPL14, RPL15, RPL17, RPL18, RPL18A, RPL19, RPL21, RPL22, RPL23, RPL23A, RPL24, RPL26, RPL27, RPL27A, RPL28, RPL29, RPL3, RPL30, RPL31, RPL32, RPL34, RPL35, RPL35A, RPL36, RPL36A, RPL37, RPL37A, RPL38, RPL39, RPL4, RPL41, RPL5, RPL6, RPL7, RPL7A, RPL8, RPL9, RPLP1, RPLP2, RPS10, RPS11, RPS12, RPS13, RPS14, RPS15, RPS15A, RPS16, RPS17, RPS18, RPS19, RPS2, RPS20, RPS21, RPS23, RPS24, RPS25, RPS26, RPS27, RPS27A, RPS28, RPS29, RPS3, RPS3A, RPS4X, RPS4Y1, RPS5, RPS6, RPS7, RPS8, RPS9, RPSA, UBA52.
- RPLP0 is acted on by [activation] DNAJC3, GRSF1.
- RPLP0 is acted on by [catalysis, same complex, shared input] SECISBP2.
- RPLP0 is acted on by [catalysis] SEC11A, SEC11C, SPCS1, SPCS2, SPCS3.
- RPLP0 is acted on by [expression control] MYC.
- RPLP0 is functionally linked, without direction, to [same complex, shared input] CASC3, DDOST, EEFSEC, EIF4A3, EIF4G1, EIF5B, ETF1, GSPT1, GSPT2, IMPACT, MAGOH, MAGOHB, NCBP1, NCBP2, PABPC1, PPP2CA, PPP2R1A, PPP2R2A, RBM8A, RNPS1, RPN1, RPN2, SEC61B, SEC61G, SMG1, SMG5, SMG6, SMG7, SMG8, SMG9, SRP14, SRP19, SRP54, SRP68, SRP72, SRP9, SRPRA, SRPRB, SSR1, SSR2, SSR3, SSR4, TRAM1, UPF1, UPF2, UPF3A, UPF3B.
- RPLP0 is functionally linked, without direction, to [same complex] EIF2AK4, GCN1.
- RPLP0 is functionally linked, without direction, to [shared input] DCP1A, EEF2, EIF1AX, PNRC2.